Candidate Homo sapiens genes, from OCR of the figure and alias matching: TRAF2, RELB, TRAF3, MAP3K14, BIRC3

Caption: Non canonical NF-κB signaling in CLL. BIRC3 is a negative regulator of the non-canonical NF-κB pathway, and the BIRC3 gene is disrupted by loss of function genetic alterations in a fraction of CLL. BIRC3 physiologically catalyzes the ubiquitination of MAP3K14, leading to inactivation of the NF-κB pathway. In the case of BIRC3-disrupting mutations, MAP3K14 is no longer ubiquitinated, and therefore, MAP3K14 can perform its function of positive signal transducer activating the NF-κB pathway.
Paper: Druggable Molecular Pathways in Chronic Lymphocytic Leukemia. Mohammad Almasri, et al. Life (Basel). 2022 Feb;12(2):283. PMC8875960, F4
Pathway figure: Druggable Molecular Pathways in Chronic Lymphocytic Leukemia
